Relations of Homo sapiens OGA in HumanCyc, through Pathway Commons
The pairs below are inferred automatically from reactions and complexes. Any citations are for those, not for the pair itself.

OGA catalyses a step that precedes the step catalysed by AAK1 [PMID 11788610]; AATK [PMID 11788610]; ACVR1B [PMID 11788610]; ACVR2A [PMID 11788610]; ACVRL1 [PMID 11788610]; AKT1 [PMID 11788610]; AKT2 [PMID 11788610]; AKT3 [PMID 11788610]; AMHR2 [PMID 11788610]; ANKK1 [PMID 11788610]; ARAF [PMID 11788610]; ATM [PMID 11788610]; ATR [PMID 11788610]; AURKA [PMID 11788610]; AURKB [PMID 11788610]; AURKC [PMID 11788610]; B4GALT2 [PMID 9405390, 11788610]; B4GALT3 [PMID 9405390, 11788610]; B4GALT5 [PMID 11788610]; BCR [PMID 11788610]; BMP2K [PMID 11788610]; BMPR1B [PMID 11788610]; BRAF [PMID 11788610]; BRSK1 [PMID 11788610]; BRSK2 [PMID 11788610].
OGA catalyses a step that precedes the step catalysed by BUB1 [PMID 11788610]; BUB1B [PMID 11788610]; CAMK1 [PMID 11788610]; CAMK1D [PMID 11788610]; CAMK1G [PMID 11788610]; CAMK2A [PMID 11788610]; CAMK2B [PMID 11788610]; CAMK2D [PMID 11788610]; CAMK2G [PMID 11788610]; CAMK2N1 [PMID 11788610]; CAMK2N2 [PMID 11788610]; CAMK4 [PMID 11788610]; CAMKK1 [PMID 11788610]; CAMKK2 [PMID 11788610]; CASK [PMID 11788610]; CAVIN3 [PMID 11788610]; CDC42BPA [PMID 11788610]; CDC42BPB [PMID 11788610]; CDC42BPG [PMID 11788610]; CDC7 [PMID 11788610]; CDK1 [PMID 11788610]; CDK10 [PMID 11788610]; CDK11A [PMID 11788610]; CDK12 [PMID 11788610]; CDK13 [PMID 11788610].
OGA catalyses a step that precedes the step catalysed by CDK14 [PMID 11788610]; CDK15 [PMID 11788610]; CDK16 [PMID 11788610]; CDK17 [PMID 11788610]; CDK18 [PMID 11788610]; CDK19 [PMID 11788610]; CDK2 [PMID 11788610]; CDK20 [PMID 11788610]; CDK3 [PMID 11788610]; CDK4 [PMID 11788610]; CDK5 [PMID 11788610]; CDK5R1 [PMID 11788610]; CDK5R2 [PMID 11788610]; CDK6 [PMID 11788610]; CDK7 [PMID 11788610]; CDK8 [PMID 11788610]; CDK9 [PMID 11788610]; CDKL1 [PMID 11788610]; CDKL2 [PMID 11788610]; CDKL3 [PMID 11788610]; CDKL4 [PMID 11788610]; CDKL5 [PMID 11788610]; CDKN2A [PMID 11788610]; CDKN2B [PMID 11788610]; CDKN2C [PMID 11788610].
OGA catalyses a step that precedes the step catalysed by CDKN2D [PMID 11788610]; CHEK1 [PMID 11788610]; CHEK2 [PMID 11788610]; CILK1 [PMID 11788610]; CIT [PMID 11788610]; CKS1B [PMID 11788610]; CLK1 [PMID 11788610]; CLK2 [PMID 11788610]; CLK3 [PMID 11788610]; CLK4 [PMID 11788610]; COLEC11 [PMID 11788610]; CSNK1A1 [PMID 11788610]; CSNK1A1L [PMID 11788610]; CSNK1D [PMID 11788610]; CSNK1E [PMID 11788610]; CSNK1G1 [PMID 11788610]; CSNK1G2 [PMID 11788610]; CSNK1G3 [PMID 11788610]; CSNK2A1 [PMID 11788610]; CSNK2A2 [PMID 11788610]; DAPK1 [PMID 11788610]; DAPK2 [PMID 11788610]; DAPK3 [PMID 11788610]; DCLK1 [PMID 11788610]; DCLK2 [PMID 11788610].
OGA catalyses a step that precedes the step catalysed by DCLK3 [PMID 11788610]; DMPK [PMID 11788610]; DSTYK [PMID 11788610]; DYRK1A [PMID 11788610]; DYRK1B [PMID 11788610]; DYRK2 [PMID 11788610]; DYRK3 [PMID 11788610]; DYRK4 [PMID 11788610]; EIF2AK1 [PMID 11788610]; EIF2AK2 [PMID 11788610]; EIF2AK3 [PMID 11788610]; EIF2AK4 [PMID 11788610]; ERN1 [PMID 11788610]; ERN2 [PMID 11788610]; GAK [PMID 11788610]; GALNT1 [PMID 7592619, 8690719, 11788610]; GALNT10 [PMID 11788610]; GALNT11 [PMID 11788610]; GALNT12 [PMID 11788610]; GALNT13 [PMID 11788610]; GALNT14 [PMID 11788610]; GALNT15 [PMID 11788610]; GALNT16 [PMID 11788610]; GALNT17 [PMID 11788610]; GALNT18 [PMID 11788610].
OGA catalyses a step that precedes the step catalysed by GALNT2 [PMID 11788610]; GALNT3 [PMID 11788610]; GALNT4 [PMID 11788610]; GALNT5 [PMID 11788610]; GALNT6 [PMID 11788610]; GALNT7 [PMID 11788610]; GALNT8 [PMID 11788610]; GALNT9 [PMID 11788610]; GALNTL6 [PMID 11788610]; HASPIN [PMID 11788610]; HINT1 [PMID 11788610]; HIPK1 [PMID 11788610]; HIPK2 [PMID 11788610]; HIPK3 [PMID 11788610]; HIPK4 [PMID 11788610]; HUNK [PMID 10662544, 11788610]; ILK [PMID 11788610]; IRAK1 [PMID 11788610]; IRAK3 [PMID 11788610]; IRAK4 [PMID 11788610]; KALRN [PMID 11788610]; LATS1 [PMID 11788610]; LATS2 [PMID 11788610]; LIMK1 [PMID 11788610]; LIMK2 [PMID 11788610].
OGA catalyses a step that precedes the step catalysed by LMTK2 [PMID 11788610]; LMTK3 [PMID 11788610]; LRRK1 [PMID 11788610]; LRRK2 [PMID 11788610]; MAK [PMID 11788610]; MAP3K10 [PMID 11788610]; MAP3K12 [PMID 11788610]; MAP3K19 [PMID 11788610]; MAP3K9 [PMID 11788610]; MAP4K1 [PMID 11788610]; MAP4K2 [PMID 11788610]; MAP4K3 [PMID 11788610]; MAP4K4 [PMID 11788610]; MAP4K5 [PMID 11788610]; MAPKAPK2 [PMID 8774846, 11788610]; MAPKAPK3 [PMID 11788610]; MAPKAPK5 [PMID 11788610]; MARCKS [PMID 11788610]; MARK1 [PMID 11788610]; MARK2 [PMID 11788610]; MARK3 [PMID 11788610]; MARK4 [PMID 11788610]; MAST1 [PMID 11788610]; MAST2 [PMID 11788610]; MAST3 [PMID 11788610].
OGA catalyses a step that precedes the step catalysed by MAST4 [PMID 11788610]; MELK [PMID 11788610]; MINK1 [PMID 11788610]; MKNK1 [PMID 11788610]; MKNK2 [PMID 11788610]; MOK [PMID 11788610]; MOS [PMID 11788610]; MTOR [PMID 11788610]; MYLK4 [PMID 11788610]; MYO3A [PMID 11788610]; MYO3B [PMID 11788610]; NAGK [PMID 11788610]; NEK1 [PMID 11788610]; NEK10 [PMID 11788610]; NEK11 [PMID 11788610]; NEK2 [PMID 11788610]; NEK3 [PMID 11788610]; NEK4 [PMID 11788610]; NEK5 [PMID 11788610]; NEK6 [PMID 11788610]; NEK7 [PMID 11788610]; NEK8 [PMID 11788610]; NEK9 [PMID 11788610]; NIM1K [PMID 11788610]; NRK [PMID 11788610].
OGA catalyses a step that precedes the step catalysed by NUAK1 [PMID 11788610]; NUAK2 [PMID 11788610]; OBSCN [PMID 11788610]; OXSR1 [PMID 11788610]; PACSIN1 [PMID 11788610]; PACSIN3 [PMID 11788610]; PAK1 [PMID 11788610]; PAK2 [PMID 11788610]; PAK3 [PMID 11788610]; PAK4 [PMID 11788610]; PAK5 [PMID 11788610]; PAK6 [PMID 11788610]; PASK [PMID 11788610]; PATZ1 [PMID 11788610]; PDIK1L [PMID 11788610]; PDPK1 [PMID 11788610]; PDPK2P [PMID 11788610]; PIK3R4 [PMID 11788610]; PIM1 [PMID 11788610]; PIM2 [PMID 11788610]; PINK1 [PMID 11788610]; PKMYT1 [PMID 11788610]; PKN1 [PMID 11788610]; PKN2 [PMID 11788610]; PKN3 [PMID 11788610].
OGA catalyses a step that precedes the step catalysed by PLK1 [PMID 11788610]; PLK2 [PMID 11788610]; PLK3 [PMID 11788610]; PLK4 [PMID 11788610]; PLK5 [PMID 11788610]; PNCK [PMID 11788610]; POFUT1 [PMID 11788610]; POFUT2 [PMID 11788610]; PRKAA1 [PMID 11788610]; PRKAA2 [PMID 11788610]; PRKACA [PMID 11788610]; PRKACB [PMID 11788610]; PRKACG [PMID 11788610]; PRKCA [PMID 11788610, 12234184]; PRKCB [PMID 11788610]; PRKCD [PMID 11788610]; PRKCE [PMID 11788610]; PRKCG [PMID 11788610]; PRKCH [PMID 11788610]; PRKCI [PMID 11788610]; PRKCQ [PMID 11788610]; PRKCZ [PMID 11788610]; PRKD1 [PMID 11788610]; PRKD2 [PMID 11788610]; PRKD3 [PMID 11788610].
OGA catalyses a step that precedes the step catalysed by PRKDC [PMID 11788610]; PRKG1 [PMID 11788610]; PRKG2 [PMID 11788610]; PRKY [PMID 11788610]; PRP4K [PMID 11788610]; PSKH1 [PMID 11788610]; PSKH2 [PMID 11788610]; RAF1 [PMID 11788610]; RIOK1 [PMID 11788610]; RIOK2 [PMID 11788610]; RIOK3 [PMID 11788610]; RIPK1 [PMID 11788610]; RIPK2 [PMID 11788610]; RIPK3 [PMID 11788610]; RIPK4 [PMID 11788610]; ROCK1 [PMID 11788610]; ROCK2 [PMID 11788610]; RPS6KA1 [PMID 11788610]; RPS6KA2 [PMID 11788610]; RPS6KA3 [PMID 11788610]; RPS6KA4 [PMID 11788610]; RPS6KA5 [PMID 11788610]; RPS6KA6 [PMID 11788610]; RPS6KB1 [PMID 11788610]; RPS6KB2 [PMID 11788610].
OGA catalyses a step that precedes the step catalysed by RPS6KC1 [PMID 11788610]; RPS6KL1 [PMID 11788610]; RSKR [PMID 11788610]; SBK1 [PMID 11788610]; SBK2 [PMID 11788610]; SBK3 [PMID 11788610]; SELENOO [PMID 11788610, 30270044]; SGK1 [PMID 11788610]; SGK2 [PMID 11788610]; SGK3 [PMID 11788610]; SIK1 [PMID 11788610]; SIK2 [PMID 11788610]; SIK3 [PMID 11788610]; SLK [PMID 11788610]; SNRK [PMID 11788610]; SPEG [PMID 11788610]; SRPK1 [PMID 11788610]; SRPK2 [PMID 11788610]; SRPK3 [PMID 11788610]; STK10 [PMID 11788610]; STK11 [PMID 11788610]; STK16 [PMID 11788610]; STK17A [PMID 11788610]; STK17B [PMID 11788610]; STK19 [PMID 11788610].
OGA catalyses a step that precedes the step catalysed by STK24 [PMID 11788610]; STK25 [PMID 11788610]; STK26 [PMID 11788610]; STK3 [PMID 11788610]; STK31 [PMID 11788610]; STK32A [PMID 11788610]; STK32B [PMID 11788610]; STK32C [PMID 11788610]; STK33 [PMID 11788610]; STK35 [PMID 11788610]; STK36 [PMID 11788610]; STK38 [PMID 11788610]; STK38L [PMID 11788610]; STK39 [PMID 11788610]; STK4 [PMID 11788610]; STK40 [PMID 11788610]; TAOK1 [PMID 11788610]; TAOK2 [PMID 11788610]; TAOK3 [PMID 11788610]; TBK1 [PMID 11788610]; TESK1 [PMID 11788610]; TESK2 [PMID 11788610]; TLK1 [PMID 11788610]; TLK2 [PMID 11788610]; TNIK [PMID 11788610].
OGA catalyses a step that precedes the step catalysed by TNNI3K [PMID 11788610]; TP53RK [PMID 11788610]; TRIO [PMID 11788610]; TRPM6 [PMID 11788610]; TRPM7 [PMID 11788610]; TSSK1B [PMID 11788610]; TSSK2 [PMID 11788610]; TSSK3 [PMID 11788610]; TSSK4 [PMID 11788610]; TSSK6 [PMID 11788610]; TTBK1 [PMID 11788610]; TTBK2 [PMID 11788610]; TTK [PMID 11788610]; TTN [PMID 11788610]; UHMK1 [PMID 11788610]; ULK1 [PMID 11788610]; ULK2 [PMID 11788610]; ULK3 [PMID 11788610]; ULK4 [PMID 11788610]; VRK1 [PMID 11788610]; VRK2 [PMID 11788610]; VRK3 [PMID 11788610]; WNK1 [PMID 11788610]; WNK2 [PMID 11788610]; WNK3 [PMID 11788610].
OGA catalyses a step that precedes the step catalysed by WNK4 [PMID 11788610]; YWHAB [PMID 11788610]; YWHAG [PMID 11788610].
OGA controls consumption of O-(N-acetyl-beta-D-glucosaminyl)-L-serine residue [PMID 11788610]; O-(N-acetyl-beta-D-glucosaminyl)-L-threonine residue [PMID 11788610].
OGA controls production of Protein serine [PMID 11788610].